7-cyano-7-deazaguanine biosynthesis in Xanthomonas citri pv. citri (strain 306)

Class: Purine metabolism

Member: 7-cyano-7-deazaguanine synthase, gene queC (XAC3140), UniProt Q8PHW1, EC 6.3.4.20
  7-carboxy-7-carbaguanine + NH4(+) + 2 ATP => 7-cyano-7-carbaguanine + 2 AMP + 2 diphosphate + 2 H(+) [RHEA:27982]
  7-carboxy-7-carbaguanine + ATP + H(+) => 7-carboxyadenylyl-7-carbaguanine + diphosphate [RHEA:85175]
  7-carboxyadenylyl-7-carbaguanine + NH4(+) => 7-amido-7-carbaguanine + AMP + 2 H(+) [RHEA:85179]
  7-amido-7-carbaguanine + ATP => 7-iminomethyladenylyl-7-carbaguanine + diphosphate [RHEA:85183]
  7-iminomethyladenylyl-7-carbaguanine => 7-cyano-7-carbaguanine + AMP + H(+) [RHEA:85187]
  Cofactors: Zn(2+)
  Evidence for the pathway: by sequence model
